Regulon: HutC regulon
Species: Rhodococcus sp. RHA1
Database: RegPrecise 3
Biological process: Histidine utilization
Effector: cis-Urocanic acid
Regulator family: GntR/Others
Regulator locus tag: RHA1_ro04645
Regulog: HutC - Nocardiaceae
Regulator type: Transcription factor
Regulation mode: repressor
Size: 6 genes in 2 operons
Method: comparative genomics reconstruction; positions are relative to the first gene's start codon

Regulated operons:
Operon gdh-hutC
  Site: AGTCCTGTATAGACAACCCC at -90 (score 4.7)
  gdh (RHA1_ro04644): NAD-specific glutamate dehydrogenase (EC 1.4.1.2), large form
  hutC (RHA1_ro04645): Histidine utilization repressor, GntR family
Operon COG1457-hutU-hutI-hutG
  Site: GGGGTTGTCTATACAGGACT at -136 (score 4.7)
  COG1457 (RHA1_ro04643): Predicted histidine transporter, Purine-cytosine permease family
  hutU (RHA1_ro04642): Urocanate hydratase (EC 4.2.1.49)
  hutI (RHA1_ro04641): Imidazolonepropionase (EC 3.5.2.7)
  hutG (RHA1_ro04640): Formiminoglutamase (EC 3.5.3.8)
